A drug

Properties
  Formula: C20H24N2O2S
  Exact mass: 356.1558
  Mol weight: 356.48

Efficacy
  Antischistosomal

The drug described above: Hycanthone (USAN/INN)
KEGG drug D00541

Cross-references
  CAS: 3105-97-3
  PubChem: 7847607
  PDB-CCD: QHM[PDBj]
  LigandBox: D00541
  NIKKAJI: J2.172E
